Sotigalimab (USAN)
KEGG drug D12178

[Properties]
Formula: C6412H9970N1708O1993S46
Exact mass: 144257.8461
Mol weight: 144347.10
Type: Peptide Monoclonal antibody
Sequence: (Heavy chain) XVQLVESGGG VVQPGRSLRL SCAASGFSFS STYVCWVRQA PGKGLEWIAC IYTGDGTNYS ASWAKGRFTI SKDSSKNTVY LQMNSLRAED TAVYFCARPD ITYGFAINFW GPGTLVTVSS ASTKGPSVFP LAPSSKSTSG GTAALGCLVK DYFPEPVTVS WNSGALTSGV HTFPAVLQSS GLYSLSSVVT VPSSSLGTQT YICNVNHKPS NTKVDKKVEP KSCDKTHTCP PCPAPELLGG PSVFLFPPKP KDTLMISRTP EVTCVVVDVE HEDPEVKFNW YVDGVEVHNA KTKPREEQYN STYRVVSVLT VLHQDWLNGK EYKCKVSNKA LPAPIEKTIS KAKGQPREPQ VYTLPPSRDE LTKNQVSLTC LVKGFYPSDI AVEWESNGQP ENNYKTTPPV LDSDGSFFLY SKLTVDKSRW QQGNVFSCSV MHEALHNHYT QKSLSLSPG (Light chain) DIQMTQSPSS LSASVGDRVT IKCQASQSIS SRLAWYQQKP GKPPKLLIYR ASTLASGVPS RFSGSGSGTD FTLTISSLQP EDVATYYCQC TGYGISWPIG GGTKVEIKRT VAAPSVFIFP PSDEQLKSGT ASVVCLLNNF YPREAKVQWK VDNALQSGNS QESVTEQDSK DSTYSLSSTL TLSKADYEKH KVYACEVTHQ GLSSPVTKSF NRGEC (Disulfide bridge: H22-H96, H35-H50, H147-H203, H223-L215, H229-H'229, H232-H'232, H264-H324, H370-H428, H'22-H'96, H'35-H'50, H'147-H'203, H'223-L'215, H'264-H'324, H'370-H'428, L23-L88, L135-L195, L'23-L'88, L'135-L'195)

[Efficacy]
Antineoplastic, Anti-CD40 antibody

[Targets]
TNFRSF5 (CD40)

[Pathways of the targets]
Cytokine-cytokine receptor interaction (hsa04060)
Cell adhesion molecule (CAM) interaction (hsa04514)
Toll-like receptor signaling pathway (hsa04620)

[Classification]
Target-based classification of drugs > Signaling molecules and receptors > Cytokine receptors > Tumor necrosis factor receptors > TNFRSF5 (CD40)

[Comment]
Treatment of cancer

[Cross-references]
CAS: 2305607-45-6
PubChem: 497620591
